Nfil3 (nuclear factor, interleukin 3, regulated)
Mus musculus, TRRUST v2

Content: regulatory links found by sentence-based text mining and checked by hand

Activated targets (2):
- Eomes (eomesodermin): PMID 24663216
- Id2 (inhibitor of DNA binding 2): PMID 24663216

Repressed targets (3):
- Abcb4 (ATP-binding cassette, sub-family B member 4): PMID 18242748
- Fgf21 (fibroblast growth factor 21): PMID 20851878, 23283977
- Cyp7a1 (cytochrome P450, family 7, subfamily a, polypeptide 1): PMID 24421394

Targets reported both ways (1):
- Ptgs2 (prostaglandin-endoperoxide synthase 2): PMID 24994935, 12743120

Targets, direction not stated (4):
- Abcb1a (ATP-binding cassette, sub-family B member 1A): PMID 18773899
- Arnt (aryl hydrocarbon receptor nuclear translocator): PMID 23567972
- Per2 (period circadian clock 2): PMID 17182630
- Bmp4 (bone morphogenetic protein 4): PMID 24794868
